A drug

[Properties]
  Formula: C17H20ClN5O3
  Exact mass: 377.1255
  Mol weight: 377.82

[Efficacy]
  Pain relief, AMPA receptor antagonist, Kainate receptor antagonist

[Pathways of the targets]
  Neuroactive ligand-receptor interaction (hsa04080)
  Glutamatergic synapse (hsa04724)
  Dopaminergic synapse (hsa04728)

The drug described above: Dasolampanel (USAN/INN)
KEGG drug D10107

[Classification]
  Target-based classification of drugs > Ion channels > Ligand-gated ion channels > Glutamate (ionotropic), non-NMDA > GRIA
  Target-based classification of drugs > Ion channels > Ligand-gated ion channels > Glutamate (ionotropic), non-NMDA > GRIK

[Comment]
  Treatment of chronic pain

[Cross-references]
  CAS: 503294-13-1
  PubChem: 135626825
  ChEBI: 177544
  PDB-CCD: SXI[PDBj]
  LigandBox: D10107
